Mechanisms underlying the developmental programming of NAFLD
Developmental Programming of Nonalcoholic Fatty Liver Disease: The Effect of Early Life Nutrition on Susceptibility and Disease Severity in Later Life. Minglan Li, et al. Biomed Res Int. 2015;2015:437107. PMC4450221, F2

Potential mechanisms underlying the developmental programming of NAFLD. (1) Maternal obesity and high fat diet induced mitochondrial dysfunction may be programmed in the fetus; (2) maternal circulating lipids are shuttled to the fetal liver contributing to mitochondrial oxidative stress; this is characterised by reduced MRC activity, overproduction of ROS, and mitochondrial DNA damage. Increased concentrations of TAG and FFA contribute to ER stress which can induce additional oxidative stress, increase de novo lipogenesis, and activate inflammatory responses via JNK/NF-κB pathway. Lipid toxicity can active inflammation via TLR4 signalling pathway in both Kupffer cells and hepatocytes, where the former is a major source of proinflammatory cytokines including TNFα, IL1β, and IL6. Chronic low-level hepatic NF-κB activation further contributes to local and systemic insulin resistance, which in turn influences de novo lipogenesis. (3) Maternal undernutrition can reduce 11-β-hydroxysteroid dehydrogenase (11-β-HSD) in the placenta and therefore increase fetal exposure to maternal glucocorticoids. Increased glucocorticoids can lead to fetal de novo lipogenesis. Markers that indicate ER stress and de novo lipogenesis can be modified by early life epigenetic mechanism which may represent a path for intergenerational transmission of disease risk. MRC: mitochondrial respiratory chain; ROS: reactive oxygen species; TAG: triglyceride; FFA: free fatty acid; ER: endoplasmic reticulum; SREBP: sterol regulatory element binding protein; JNK: c-Jun N-terminal kinase; IKK: IκB kinase; NF-κB: nuclear factor kappaB; AP-1: activator protein 1; TLR4: Toll-like receptor 4; LXRα: Liver X receptor-α; PPARs peroxisome proliferator-activated receptors; ChREBP: carbohydrate-responsive element-binding protein; FASN: fatty acid synthase; SCD1: stearoyl-CoA desaturase-1; ACC1: acetyl-CoA carboxylase; 11-β-HSD: 11-β-hydroxysteroid dehydrogenase.

Possible Homo sapiens genes, matched automatically to the figure's text: TLR4, IL1B, IL6, FASN
